# COMPLEMENT
Organism: Homo sapiens
Source: CellChatDB, pathway

Members (6):
- C3, C3AR1, C4A, C5, C5AR1, CR2